Curated chemical-gene interactions, Comparative Toxicogenomics Database
Organism: Salmo salar

Effects on cell and tissue processes:
- [Dichlorodiphenyl Dichloroethylene affects regulation of nucleotide metabolic process] which results in decreased abundance of the compound, in Hepatocytes, Cells, Cultured (PMID 29148584)

Compound: Uridine Monophosphate (MeSH D014542)
